Ortholog: SWI5-dependent HO expression protein 3
KEGG ortholog K18737
Symbol: SHE3

Genes in model organisms
  Saccharomyces cerevisiae (budding yeast): SHE3
